Organism: Macaca fascicularis (Crab-eating macaque) (Cynomolgus monkey)

Sub-pathway: L-arginine from L-ornithine and carbamoyl phosphate
Step 3 of 3: Argininosuccinate lyase, gene ASL, UniProt Q60HH3, EC 4.3.2.1
  2-(N(omega)-L-arginino)succinate <=> fumarate + L-arginine [RHEA:24020]
  Regulation: Enzyme activity is regulated by acetylation.
  Evidence for the pathway: by similarity

Pathway: L-arginine biosynthesis (amino-acid biosynthesis) in Macaca fascicularis (Crab-eating macaque) (Cynomolgus monkey).
